luminal surveillance complex
Organism: Saccharomyces cerevisiae S288C
Source: CYC2008 curated catalogue

Subunits:
- HRD3
- KAR2
- YOS9

Method: Affinity Capture-MS
References: PMID 16873065